phenylpyruvate keto-enol-isomerase
KEGG reaction R01378

Equation:
Phenylpyruvate <=> 2-Hydroxy-3-phenylpropenoate

Compounds:
* Phenylpyruvate (C00166, C9H8O3)
* 2-Hydroxy-3-phenylpropenoate (C02763, C9H8O3)

Substrate-product pairs:
* Phenylpyruvate / 2-Hydroxy-3-phenylpropenoate (RC00507)

Pathways:
* Phenylalanine metabolism (map00360)
* Metabolic pathways (map01100)

Enzymes:
* phenylpyruvate tautomerase (EC 5.3.2.1)

Orthologs:
* phenylpyruvate tautomerase (MIF, K07253): human MIF; Arabidopsis AT5G57170

Cross-references:
* RHEA: 17100
